tRNA-specific 2-thiouridylase tusE-mnmA complex
Organism: Escherichia coli K-12
Complex Portal accession: CPX-2145
Assembly: Heterodimer

mnmA catalyzes the 2-thiolation of uridine at the wobble position (U34) of tRNA(Lys), tRNA(Glu) and tRNA(Gln), leading to the formation of s2U34, the first step of tRNA-mnm5s2U34 synthesis. Sulfur is provided by iscS, via a sulfur-relay system. The tusE subunit transfers sulfur (most likely bound to Cys-108 as persulfide) from the TusBCDE complex (CPX-2144) to the tRNA.

Gene Ontology: sulfurtransferase complex (GO:1990228); sulfurtransferase activity (GO:0016783); tRNA wobble position uridine thiolation (GO:0002143); sulfur compound binding (GO:1901681)

Components:
1. transfer RNA (CHEBI:17843), 1 copy
2. tusE (Sulfurtransferase TusE, UniProt P0AB18), 1 copy
3. mnmA (tRNA-specific 2-thiouridylase MnmA, UniProt P25745), 1 copy

EC: 2.8.1.13
Rhea reactions: RHEA:47032
Evidence: physical interaction evidence used in manual assertion (ECO:0000353); intact:EBI-8871587
References: PMID 16387657